# Androstan-3alpha,17beta-diol + NAD+ <=> Androsterone + NADH + H+
KEGG reaction R13039

Equation
Androstan-3alpha,17beta-diol + NAD+ <=> Androsterone + NADH + H+

Compounds
- NAD+ (C00003, C21H28N7O14P2)
- NADH (C00004, C21H29N7O14P2)
- H+ (C00080, H)
- Androsterone (C00523, C19H30O2)
- Androstan-3alpha,17beta-diol (C03852, C19H32O2)

Substrate-product pairs
- Androsterone / Androstan-3alpha,17beta-diol (RC00127)

Pathways
- Steroid hormone biosynthesis (map00140)
- Metabolic pathways (map01100)

Modules
- C19-Steroid hormone biosynthesis (androgen backdoor pathway), pregnenolone => androsterone => dihydrotestosterone (M00977)

Enzymes
- 3(or 17)beta-hydroxysteroid dehydrogenase (EC 1.1.1.51)
- (EC 1.1.1.-)

Orthologs
- aldo-keto reductase family 1 member C3 (AKR1C3, K04119): human AKR1C8, AKR1C3
- hydroxysteroid 17beta dehydrogenase 11 (HSD17B11, K25779): human HSD17B11

Comment
- hydroxysteroid 17beta dehydrogenase

References
- Chai Z et al. 17 beta-hydroxysteroid dehydrogenase type XI localizes to human steroidogenic cells. Endocrinology 144:2084-91 (2003) PMID:12697717
- Haeseleer F and Palczewski K. Short-chain dehydrogenases/reductases in retina. Methods Enzymol 316:372-83 (2000) PMID:10800688
